Curated chemical-gene interactions, Comparative Toxicogenomics Database
Organism: Homo sapiens

The compound affects the activity of protein:
- TP53 (PMID 35435491)

The compound metabolite affects the activity of protein:
- TP53 (PMID 35435491)

Interactions in context:
- the compound inhibits the reaction [IYD protein results in increased metabolism of Monoiodotyrosine] (PMID 33352258)

Compound: Tinopal CBS-X (MeSH C056656)
